thyroid development enabled by gbp1 (D. rerio)
GO-CAM causal activity model. Organism: Danio rerio.
Gene products: gbp1

Activities:
1. activity of gbp1 [mutant phenotype: PMID 34194003]
   is causally upstream of or within thyroid gland development [mutant phenotype: PMID 34194003]